Organism: Thermotoga petrophila (strain ATCC BAA-488 / DSM 13995 / JCM 10881 / RKU-1)

Sub-pathway: L-threonine from L-aspartate
Step 4 of 5: Homoserine kinase, gene thrB (Tpet_0375), UniProt A5IJN0, EC 2.7.1.39
  L-homoserine + ATP = O-phospho-L-homoserine + ADP + H(+) [RHEA:13985]
  Location: Cytoplasm
  Function: Catalyzes the ATP-dependent phosphorylation of L-homoserine to L-homoserine phosphate.
  Evidence for the pathway: by sequence model

Pathway: L-threonine biosynthesis (amino-acid biosynthesis) in Thermotoga petrophila (strain ATCC BAA-488 / DSM 13995 / JCM 10881 / RKU-1).
